EPHA8
Organism: Homo sapiens
Protein name: Ephrin type-A receptor 8

Ligands in cell-cell communication lists:
EFNA5 (Ephrin-A5): listed by Baccin 2019 (via LIANA), CellCall (via LIANA), CellChatDB (via LIANA), CellChatDB v2, CellPhoneDB (via LIANA), CellPhoneDB v5, CellTalkDB, Cellinker (via LIANA), ConnectomeDB2025, EMBRACE (via LIANA), HPMR (via LIANA), ICELLNET v2, LIANA consensus, LRdb, NicheNet v1, NicheNet v2, OmniPath ligrecextra, Pavlicev 2017, Ramilowski 2015, connectomeDB2020, iTALK; EPHA signalling; cell-cell contact; Signaling by Ephrin; ligand-receptor; Growth factor: Ephrins; plasma membrane ligand; inferred from the human pair; literature supported; stimulation; PMID 15114347, 24003208, 11114742, 9330863, 11416136, 22568954, 23331499, 9576626
EFNA1 (Ephrin-A1): listed by Baccin 2019 (via LIANA), CellCall (via LIANA), CellChatDB (via LIANA), CellChatDB v2, CellPhoneDB (via LIANA), CellPhoneDB v5, CellTalkDB, Cellinker (via LIANA), ConnectomeDB2025, EMBRACE (via LIANA), ICELLNET v2, LIANA consensus, LRdb, NicheNet v1, NicheNet v2, OmniPath ligrecextra, Pavlicev 2017, Ramilowski 2015, connectomeDB2020, iTALK; EPHA signalling; cell-cell contact; Signaling by Ephrin; ligand-receptor; Growth factor: Ephrins; plasma membrane ligand; inferred from the human pair; literature supported; stimulation; PMID 15114347, 24003208, 11114742, 10515610, 22568954, 9576626, 23331499, 17420126
EFNA2 (Ephrin-A2): listed by Baccin 2019 (via LIANA), CellCall (via LIANA), CellChatDB (via LIANA), CellChatDB v2, CellPhoneDB (via LIANA), CellPhoneDB v5, CellTalkDB, Cellinker (via LIANA), ConnectomeDB2025, EMBRACE (via LIANA), ICELLNET v2, LIANA consensus, LRdb, NicheNet v1, NicheNet v2, OmniPath ligrecextra, Pavlicev 2017, Ramilowski 2015, connectomeDB2020, iTALK; EPHA signalling; cell-cell contact; Signaling by Ephrin; ligand-receptor; Growth factor: Ephrins; plasma membrane ligand; inferred from the human pair; literature supported; stimulation; PMID 15114347, 24003208, 11114742, 9330863, 22568954, 23331499, 9576626
EFNA3 (Ephrin-A3): listed by Baccin 2019 (via LIANA), CellCall (via LIANA), CellChatDB (via LIANA), CellChatDB v2, CellPhoneDB (via LIANA), CellPhoneDB v5, CellTalkDB, Cellinker (via LIANA), ConnectomeDB2025, EMBRACE (via LIANA), ICELLNET v2, LIANA consensus, LRdb, NicheNet v1, NicheNet v2, OmniPath ligrecextra, Pavlicev 2017, Ramilowski 2015, connectomeDB2020, iTALK; EPHA signalling; cell-cell contact; Signaling by Ephrin; ligand-receptor; Growth factor: Ephrins; plasma membrane ligand; inferred from the human pair; literature supported; stimulation; PMID 15114347, 24003208, 11114742, 9330863, 22568954, 23331499, 9576626
EFNA4 (Ephrin-A4): listed by Baccin 2019 (via LIANA), CellCall (via LIANA), CellChatDB (via LIANA), CellChatDB v2, CellPhoneDB (via LIANA), CellPhoneDB v5, CellTalkDB, Cellinker (via LIANA), ConnectomeDB2025, EMBRACE (via LIANA), ICELLNET v2, LIANA consensus, LRdb, NicheNet v1, NicheNet v2, OmniPath ligrecextra, Pavlicev 2017, Ramilowski 2015, connectomeDB2020, iTALK; EPHA signalling; cell-cell contact; Signaling by Ephrin; ligand-receptor; Growth factor: Ephrins; plasma membrane ligand; inferred from the human pair; literature supported; stimulation; PMID 15114347, 24003208, 11114742, 10515610, 22568954, 23331499, 9576626
EFNB2 (Ephrin-B2): listed by Cellinker (via LIANA), NicheNet v1, NicheNet v2; predicted
24-Epibrassinolide: listed by MetaLinksDB; metabolite binding; score 339
ADP: listed by MetaLinksDB; metabolite binding; score 949
B4DXG7: listed by OmniPath ligrecextra; PMID 9330863
EFNB1 (Ephrin-B1): listed by NicheNet v1; predicted
EFNB3 (Ephrin-B3): listed by NicheNet v1; predicted
Fumaric acid: listed by MetaLinksDB; metabolite binding; score 428
Glycerol: listed by MetaLinksDB; metabolite binding; score 800
L-2,4-diaminobutyric acid: listed by MetaLinksDB; metabolite binding; score 428
Sulfate: listed by MetaLinksDB; metabolite binding; score 800
beta-Sitostenone: listed by MetaLinksDB; metabolite binding; score 428